Yilmaz2016 - Genome scale metabolic model - Caenorhabditis elegans (iCEL1273) (BioModels MODEL1604210000): Demand reactions
Organism: Caenorhabditis elegans
1 reaction.

Boundary reactions, mitochondria, leaves the system: Rhodoquinone-9.